Drug: Toborinone (JAN/USAN/INN)
KEGG drug D01198

Properties:
- Formula: C21H24N2O5
- Exact mass: 384.1685
- Mol weight: 384.42

Efficacy:
- Cardiotonic, Phosphodiesterase inhibitor

Targets:
- PDE3

Class:
- Cardiovascular agent
- DG01703  Cardiotonic
- DG01757  Amrinone type cardiotonic
- DG01507  Phosphodiesterase III inhibitor
- DG01757  Amrinone type cardiotonic

Classification:
- Drug groups > Cardiovascular agent > DG01703  Cardiotonic > DG01757  Amrinone type cardiotonic
- Drug groups > Cardiovascular agent > DG01507  Phosphodiesterase III inhibitor > DG01757  Amrinone type cardiotonic
- Target-based classification of drugs > Enzymes > Hydrolases (EC3) > Phosphodiesterases > PDE3

Cross-references:
- CAS: 143343-83-3
- PubChem: 7848261
- ChEBI: 32236
- LigandBox: D01198
